Reaction catalysed:
- 8-demethyltetracenomycin C + dTDP-beta-L-rhamnose = 8-demethyl-8-alpha-L-rhamnosyl-tetracenomycin C + dTDP + H(+)
Rhea reactions: 8-demethyltetracenomycin C + dTDP-beta-L-rhamnose = 8-demethyl-8-alpha-L-rhamnosyl-tetracenomycin C + dTDP + H(+) (RHEA:42848)
Pathways recorded on its proteins:
- Antibiotic biosynthesis (1)

Swiss-Prot proteins (1 in 1 organisms):
- Streptomyces olivaceus: elmGT (Q9F2F9)

This is EC 2.4.1.331, 8-demethyltetracenomycin C L-rhamnosyltransferase.
Class: Transferases (EC 2.-.-.-) > Glycosyltransferases (EC 2.4.-.-) > Hexosyltransferases (EC 2.4.1.-)
Comments:
- Isolated from Streptomyces olivaceus Tu2353.
- Involved in elloramycin biosynthesis.
- In vitro it can also utilize other 6-deoxy D- or L-hexoses.
